NSG2 (SGD:S000005100)
Organism: Saccharomyces cerevisiae S288C
Type: Gene Ontology causal activity model

Annotated activities:
- NSG2 acts in sterol biosynthetic process [genetic interaction: PMID 16270032]
- NSG2 has protein folding chaperone; input HMG2 [mutant phenotype: PMID 16270032]
Other statements:
- NSG2 (active in nuclear membrane) [direct assay: PMID 42227952]
- NSG2 (active in nucleus-vacuole junction (existence overlaps cellular response to glucose starvation)) [direct assay: PMID 42227952]
- NSG2 (active in nucleus-vacuole junction) [direct assay: PMID 41132095]
- NSG2 (located in endoplasmic reticulum) [high throughput direct assay: PMID 14562095]
- NSG2 (located in endoplasmic reticulum) [high throughput direct assay: PMID 26928762]